Transcript levels of DoC5-MTase and DodMTase genes, as well as the genes involved in the biosynthesis of WSPs, at different developmental stages
Genome-wide identification and analysis of DNA methyltransferase and demethylase gene families in Dendrobium officinale reveal their potential functions in polysaccharide accumulation. Zhenming Yu, et al. BMC Plant Biol. 2021;21:21. PMC7789594, Fig. 11

Transcript levels of DoC5-MTase and DodMTase genes, as well as the genes involved in the biosynthesis of WSPs, at different developmental stages. a The expression patterns of DoC5-MTase and DodMTase genes during different developmental stages. b Proposed biosynthetic pathway of WSPs in D. officinale. c The expression patterns of genes involved in the biosynthesis of WSPs during different developmental stages. The three developmental stages are protocorm-like bodies (S1), shoots (S2) and plantlets (derived from protocorm-like bodies, S3), which were collected at 2, 4 and 10 months after germination, respectively. The heat map was generated by log2 transformation of the average of the expression values of D. officinale DoC5-MTase and DodMTase genes during different developmental stages. Blue and red in the color scale indicate low and high transcript expression, respectively. In C, error bars indicate the mean ± SD (standard deviation) of three individual experiments, and were quantified with three independent replicates. Different lowercase letters above bars indicate a significant difference among different stages at p < 0.05 based on Duncan’s multiple range test. CSLA, cellulose synthase-like A; Fru, fructose; Gal, galactose; Glc, glucose; GMP, GDP-mannose pyrophosphorylase; Man, mannose; PMM, phosphomannomutase; UGE, UDP-glucose epimerase; UGP, UDP-glucose pyrophosphorylase; WSP, water-soluble polysaccharide

Candidate Homo sapiens genes, from OCR of the figure and alias matching: SI, NT5C2
